isaxonine
Mus musculus, Comparative Toxicogenomics Database, MeSH C020375

Effects on cell and tissue processes:
- Carbon Monoxide inhibits the reaction [[isaxonine co-treated with NADP co-treated with Oxygen] results in increased protein modification process], in Microsomes, Liver (PMID 6547179)
- [isaxonine co-treated with NADP co-treated with Oxygen] results in increased protein modification process, in Microsomes, Liver (PMID 6547179)
- isaxonine results in increased protein modification process, in Liver (PMID 6547179)
- isaxonine results in increased protein modification process, in Kidney, Microsomes (PMID 6547179)
- isaxonine results in increased protein modification process, in Kidney (PMID 6547179)
- isaxonine results in increased protein modification process, in Microsomes, Liver (PMID 6547179)
- Methylcholanthrene promotes the reaction [[isaxonine co-treated with NADP co-treated with Oxygen] results in increased protein modification process], in Microsomes, Liver (PMID 6547179)
- Methylcholanthrene promotes the reaction [isaxonine results in increased protein modification process], in Liver (PMID 6547179)
- Methylcholanthrene promotes the reaction [isaxonine results in increased protein modification process], in Kidney, Microsomes (PMID 6547179)
- Methylcholanthrene promotes the reaction [isaxonine results in increased protein modification process], in Kidney (PMID 6547179)
- NADP promotes the reaction [isaxonine results in increased protein modification process], in Microsomes, Liver (PMID 6547179)
- Phenobarbital promotes the reaction [[isaxonine co-treated with NADP co-treated with Oxygen] results in increased protein modification process], in Microsomes, Liver (PMID 6547179)
- Phenobarbital promotes the reaction [isaxonine results in increased protein modification process], in Liver (PMID 6547179)
- Piperonyl Butoxide inhibits the reaction [[isaxonine co-treated with NADP co-treated with Oxygen] results in increased protein modification process], in Microsomes, Liver (PMID 6547179)
- Piperonyl Butoxide inhibits the reaction [isaxonine results in increased protein modification process], in Liver (PMID 6547179)
- Piperonyl Butoxide inhibits the reaction [isaxonine results in increased protein modification process], in Microsomes, Liver (PMID 6547179)
